Transcription factor: Ctr9 (CTR9 homolog, Paf1/RNA polymerase II complex component)
Species: Mus musculus
Database: TRRUST v2
Content: regulatory links found by sentence-based text mining and checked by hand

Targets, direction not stated (1):
- Il6 (interleukin 6): PMID 17911113
